Organism: Homo sapiens
Source: CollecTRI
Content: signed transcription factor to target gene interactions collected from curated and text-mined resources

Activated targets (1):
- FOXK1 (forkhead box K1): ExTRI, NTNU curated; PMID 17363903

Targets with no sign in the literature, counted as activated by default (1):
- HRC (histidine rich calcium binding protein): ExTRI; PMID 15863505

Transcription factor: SOX15 (SRY-box transcription factor 15)
